Organism: Streptococcus pneumoniae serotype 19F (strain G54)

Member: Beta-ketoacyl-[acyl-carrier-protein] synthase III, gene fabH (SPG_0383), UniProt B5E7F8, EC 2.3.1.180
  malonyl-[ACP] + acetyl-CoA + H(+) = 3-oxobutanoyl-[ACP] + CO2 + CoA [RHEA:12080]
  Location: Cytoplasm
  Function: Catalyzes the condensation reaction of fatty acid synthesis by the addition to an acyl acceptor of two carbons from malonyl-ACP. Catalyzes the first condensation reaction which initiates fatty acid synthesis and may therefore play a role in governing the total rate of fatty acid production. Possesses both acetoacetyl-ACP synthase and acetyl transacylase activities. Its substrate specificity determines the biosynthesis of branched-chain and/or straight-chain of fatty acids.
  Evidence for the pathway: by sequence model

Pathway: fatty acid biosynthesis (lipid metabolism) in Streptococcus pneumoniae serotype 19F (strain G54).
